MNXR182540: RXNBWI-17.d

Reaction: ATP + NAD(+) = NADP(+)
Not balanced or not checked.

The same reaction in each source database:
- ModelSEED rxn38695 (RXNBWI-17.d): ATP + NAD = NADP
